ZZ gjo need homes (SEED subsystem)

Functional roles, each with the reactions it catalyses.

Proton/aspartate symport protein
  L-Aspartate [outside] + H+ [outside] <=> L-Aspartate [inside] + H+ [inside] (rxn05217)
Proton/glutamate symport protein
  L-Glutamate [outside] + H+ [outside] <=> L-Glutamate [inside] + H+ [inside] (rxn05297)
Sodium/glutamate symport protein
  L-Glutamate [outside] + Na+ [outside] <=> L-Glutamate [inside] + Na+ [inside] (rxn05298)
Tyrosine-specific transport protein
  H+ [outside] + L-Tyrosine [outside] <=> H+ [inside] + L-Tyrosine [inside] (rxn05301)

Class: Miscellaneous